Text mining of the figure suggests these Homo sapiens genes: FRS2, FRS3

Caption: The flow chart for fractionation of wax apple fruit water extract.
Paper: Fraction from Wax Apple [Syzygium samarangense (Blume) Merrill and Perry] Fruit Extract Ameliorates Insulin Resistance via Modulating Insulin Signaling and Inflammation Pathway in Tumor Necrosis Factor α-Treated FL83B Mouse Hepatocytes. Szu-Chuan Shen, et al. Int J Mol Sci. 2012;13(7):8562-8577. PMC3430251, F1
Pathway figure: The flow chart for fractionation of wax apple fruit water extract
